CXCL16/CXCR6 chemokine signaling mediates breast cancer progression by pERK1/2-dependent mechanisms
CXCL16/CXCR6 chemokine signaling mediates breast cancer progression by pERK1/2-dependent mechanisms. Gang Xiao, et al. Oncotarget. 2015 Jun 10;6(16):14165-14178. PMC4546458, F7

CXCL16/CXCR6 chemokine axis modulates activation of RhoA through activating ERK1/2 signaling pathway, which inhibits the activity of cofilin, thereby enhancing the stability of F-actin, responsible for BC invasiveness and metastasis.

Candidate Homo sapiens genes, from OCR of the figure and alias matching: CXCL16, CXCR6, RHOA
Candidate Mus musculus genes, from OCR of the figure and alias matching: Cxcl16, Cxcr6, Rhoa
